nicotinate-nucleotide adenylyltransferase
Rhea reaction RHEA:22860 (part 1 of 2)

Enzyme classification: EC 2.7.7.18, nicotinate-nucleotide adenylyltransferase
Equation: nicotinate beta-D-ribonucleotide + ATP + H(+) = deamido-NAD(+) + diphosphate
Left side:
- nicotinate beta-D-ribonucleotide [nicotinate D-ribonucleotide(2−)]: CHEBI:57502; formula C11H12NO9P, charge -2; SMILES O=C([O-])c1ccc[n+]([C@@H]2O[C@H](COP(=O)([O-])[O-])[C@@H](O)[C@H]2O)c1
- ATP [ATP(4−)]: CHEBI:30616; formula C10H12N5O13P3, charge -4; SMILES Nc1ncnc2c1ncn2[C@@H]1O[C@H](COP(=O)([O-])OP(=O)([O-])OP(=O)([O-])[O-])[C@@H](O)[C@H]1O
- H(+) [hydron]: CHEBI:15378; formula H, charge 1; SMILES [H+]
Right side:
- deamido-NAD(+) [deamido-NAD(2−)]: CHEBI:58437; formula C21H24N6O15P2, charge -2; SMILES Nc1ncnc2c1ncn2[C@@H]1O[C@H](COP(=O)([O-])OP(=O)([O-])OC[C@H]2O[C@@H]([n+]3cccc(C(=O)[O-])c3)[C@H](O)[C@@H]2O)[C@@H](O)[C@H]1O
- diphosphate [diphosphate(3−)]: CHEBI:33019; formula HO7P2, charge -3; SMILES O=P([O-])([O-])OP(=O)([O-])O
Reaction SMILES (left to right): O=C([O-])C1=CC=C[N+]([C@@H]2O[C@H](COP(=O)([O-])[O-])[C@@H](O)[C@H]2O)=C1.NC1=NC=NC2=C1N=CN2[C@@H]1O[C@H](COP(=O)([O-])OP(=O)([O-])OP(=O)([O-])[O-])[C@@H](O)[C@H]1O.[H+]>>NC1=NC=NC2=C1N=CN2[C@@H]1O[C@H](COP(=O)([O-])OP(=O)([O-])OC[C@H]2O[C@@H]([N+]3=CC(C(=O)[O-])=CC=C3)[C@H](O)[C@@H]2O)[C@@H](O)[C@H]1O.O=P([O-])([O-])OP(=O)([O-])O
Status: approved, chemically balanced.
Gene Ontology function: GO:0004515 nicotinate-nucleotide adenylyltransferase activity
Cross-references: EcoCyc NICONUCADENYLYLTRAN-RXN; MetaCyc NICONUCADENYLYLTRAN-RXN; Reactome R-HSA-197235.9; Reactome R-HSA-200474.8; Reactome R-HSA-200512.8; KEGG R03005

Enzymes curated in Swiss-Prot (413 proteins, 407 organisms):
- Acinetobacter baylyi (strain ATCC 33305 / BD413 / ADP1): nadM, Nicotinamide/nicotinic acid mononucleotide adenylyltransferase (Q6F999; physiological direction left-to-right; experimental; PMID:20926389)
- Escherichia coli (strain K12): nadD, Nicotinate-nucleotide adenylyltransferase (P0A752; experimental; PMID:10894752)
- Homo sapiens (Human): NMNAT3, Nicotinamide/nicotinic acid mononucleotide adenylyltransferase 3 (Q96T66; physiological direction left-to-right and right-to-left; experimental; PMID:16118205, PMID:17402747); NMNAT2, Nicotinamide/nicotinic acid mononucleotide adenylyltransferase 2 (Q9BZQ4; physiological direction left-to-right and right-to-left; experimental; PMID:16118205, PMID:17402747); NMNAT1, Nicotinamide/nicotinic acid mononucleotide adenylyltransferase 1 (Q9HAN9; physiological direction left-to-right and right-to-left; experimental; PMID:17402747)
- Acetivibrio thermocellus (strain ATCC 27405 / DSM 1237 / JCM 9322 / NBRC 103400 / NCIMB 10682 / NRRL B-4536 / VPI 7372) (Clostridium thermocellum): nadD, Probable nicotinate-nucleotide adenylyltransferase (A3DEU4; by sequence model)
- Acholeplasma laidlawii (strain PG-8A): nadD, Probable nicotinate-nucleotide adenylyltransferase (A9NFP5; by sequence model)
- Acidithiobacillus ferrooxidans (strain ATCC 23270 / DSM 14882 / CIP 104768 / NCIMB 8455) (Ferrobacillus ferrooxidans (strain ATCC 23270)): nadD, Probable nicotinate-nucleotide adenylyltransferase (B7J9S1; by sequence model)
- Acidithiobacillus ferrooxidans (strain ATCC 53993 / BNL-5-31) (Leptospirillum ferrooxidans (ATCC 53993)): nadD, Probable nicotinate-nucleotide adenylyltransferase (B5EPW0; by sequence model)
- Acidothermus cellulolyticus (strain ATCC 43068 / DSM 8971 / 11B): nadD, Probable nicotinate-nucleotide adenylyltransferase (A0LSX5; by sequence model)
- Aeromonas hydrophila subsp. hydrophila (strain ATCC 7966 / DSM 30187 / BCRC 13018 / CCUG 14551 / JCM 1027 / KCTC 2358 / NCIMB 9240 / NCTC 8049): nadD, Probable nicotinate-nucleotide adenylyltransferase (A0KN91; by sequence model)
- Aeromonas salmonicida (strain A449): nadD, Probable nicotinate-nucleotide adenylyltransferase (A4SJW5; by sequence model)
- Agrobacterium fabrum (strain C58 / ATCC 33970) (Agrobacterium tumefaciens (strain C58)): nadD, Probable nicotinate-nucleotide adenylyltransferase (Q8UBS2; by sequence model)
- Albidiferax ferrireducens (strain ATCC BAA-621 / DSM 15236 / T118) (Rhodoferax ferrireducens): nadD, Probable nicotinate-nucleotide adenylyltransferase (Q21WQ0; by sequence model)
- Aliarcobacter butzleri (strain RM4018) (Arcobacter butzleri): nadD, Probable nicotinate-nucleotide adenylyltransferase (A8EWM2; by sequence model)
- Anaeromyxobacter dehalogenans (strain 2CP-C): nadD, Probable nicotinate-nucleotide adenylyltransferase (Q2IKJ8; by sequence model)
- Anaeromyxobacter dehalogenans (strain ATCC BAA-258 / DSM 21875 / 2CP-1): nadD, Probable nicotinate-nucleotide adenylyltransferase (B8J538; by sequence model)
- Anaeromyxobacter sp. (strain K): nadD, Probable nicotinate-nucleotide adenylyltransferase (B4UJX6; by sequence model)
- Aquifex aeolicus (strain VF5): nadD, Probable nicotinate-nucleotide adenylyltransferase (O66452)
- Arabidopsis thaliana (Mouse-ear cress): NMNAT, Nicotinamide/nicotinic acid mononucleotide adenylyltransferase (F4K687; by similarity)
- Arthrobacter sp. (strain FB24): nadD, Probable nicotinate-nucleotide adenylyltransferase (A0JXJ4; by sequence model)
- Azobacteroides pseudotrichonymphae genomovar. CFP2: nadD, Probable nicotinate-nucleotide adenylyltransferase (B6YR44; by sequence model)
- Bacillus anthracis (strain A0248): nadD, Probable nicotinate-nucleotide adenylyltransferase (C3P8N9; by sequence model)
- Bacillus anthracis (strain CDC 684 / NRRL 3495): nadD, Probable nicotinate-nucleotide adenylyltransferase (C3L5T6; by sequence model)
- Bacillus cereus (strain 03BB102): nadD, Probable nicotinate-nucleotide adenylyltransferase (C1ESM6; by sequence model)
- Bacillus cereus (strain AH187): nadD, Probable nicotinate-nucleotide adenylyltransferase (B7HPN1; by sequence model)
- Bacillus cereus (strain AH820): nadD, Probable nicotinate-nucleotide adenylyltransferase (B7JNW4; by sequence model)
- Bacillus cereus (strain ATCC 10987 / NRS 248): nadD, Probable nicotinate-nucleotide adenylyltransferase (Q730K3; by sequence model)
- Bacillus cereus (strain ATCC 14579 / DSM 31 / CCUG 7414 / JCM 2152 / NBRC 15305 / NCIMB 9373 / NCTC 2599 / NRRL B-3711): nadD, Probable nicotinate-nucleotide adenylyltransferase (Q818D2; by sequence model)
- Bacillus cereus (strain B4264): nadD, Probable nicotinate-nucleotide adenylyltransferase (B7HCV9; by sequence model)
- Bacillus cereus (strain G9842): nadD, Probable nicotinate-nucleotide adenylyltransferase (B7IYI5; by sequence model)
- Bacillus cereus (strain Q1): nadD, Probable nicotinate-nucleotide adenylyltransferase (B9IY99; by sequence model)
- Bacillus cereus (strain ZK / E33L): nadD, Probable nicotinate-nucleotide adenylyltransferase (Q634L0; by sequence model)
- Bacillus cytotoxicus (strain DSM 22905 / CIP 110041 / 391-98 / NVH 391-98): nadD, Probable nicotinate-nucleotide adenylyltransferase (A7GT26; by sequence model)
- Bacillus licheniformis (strain ATCC 14580 / DSM 13 / JCM 2505 / CCUG 7422 / NBRC 12200 / NCIMB 9375 / NCTC 10341 / NRRL NRS-1264 / Gibson 46): nadD, Probable nicotinate-nucleotide adenylyltransferase (Q65H36; by sequence model)
- Bacillus mycoides (strain KBAB4) (Bacillus weihenstephanensis): nadD, Probable nicotinate-nucleotide adenylyltransferase (A9VHV9; by sequence model)
- Bacillus pumilus (strain SAFR-032): nadD, Probable nicotinate-nucleotide adenylyltransferase (A8FFF0; by sequence model)
- Bacillus subtilis (strain 168): nadD, Nicotinate-nucleotide adenylyltransferase (P54455)
- Bacillus thuringiensis (strain Al Hakam): nadD, Probable nicotinate-nucleotide adenylyltransferase (A0RIU9; by sequence model)
- Bacillus thuringiensis subsp. konkukian (strain 97-27): nadD, Probable nicotinate-nucleotide adenylyltransferase (Q6HDJ0; by sequence model)
- Bacillus velezensis (strain DSM 23117 / BGSC 10A6 / LMG 26770 / FZB42) (Bacillus amyloliquefaciens subsp. plantarum): nadD, Probable nicotinate-nucleotide adenylyltransferase (A7Z6X8; by sequence model)
- Bacteroides fragilis (strain ATCC 25285 / DSM 2151 / CCUG 4856 / JCM 11019 / LMG 10263 / NCTC 9343 / Onslow / VPI 2553 / EN-2): nadD, Probable nicotinate-nucleotide adenylyltransferase (Q5L9N8; by sequence model)
- Bacteroides fragilis (strain YCH46): nadD, Probable nicotinate-nucleotide adenylyltransferase (Q64PY0; by sequence model)
- Bacteroides thetaiotaomicron (strain ATCC 29148 / DSM 2079 / JCM 5827 / CCUG 10774 / NCTC 10582 / VPI-5482 / E50): nadD, Probable nicotinate-nucleotide adenylyltransferase (Q8A675; by sequence model)
- Baumannia cicadellinicola subsp. Homalodisca coagulata: nadD, Probable nicotinate-nucleotide adenylyltransferase (Q1LTM7; by sequence model)
- Bordetella avium (strain 197N): nadD, Probable nicotinate-nucleotide adenylyltransferase (Q2KYV6; by sequence model)
- Bordetella bronchiseptica (strain ATCC BAA-588 / NCTC 13252 / RB50) (Alcaligenes bronchisepticus): nadD, Probable nicotinate-nucleotide adenylyltransferase (Q7WL81; by sequence model)
- Bordetella parapertussis (strain 12822 / ATCC BAA-587 / NCTC 13253): nadD, Probable nicotinate-nucleotide adenylyltransferase (Q7W7U1; by sequence model)
- Bordetella pertussis (strain Tohama I / ATCC BAA-589 / NCTC 13251): nadD, Probable nicotinate-nucleotide adenylyltransferase (Q7VWE6; by sequence model)
- Bordetella petrii (strain ATCC BAA-461 / DSM 12804 / CCUG 43448 / CIP 107267 / Se-1111R): nadD, Probable nicotinate-nucleotide adenylyltransferase (A9ITN0; by sequence model)
- Borrelia garinii subsp. bavariensis (strain ATCC BAA-2496 / DSM 23469 / PBi) (Borreliella bavariensis): nadD, Probable nicotinate-nucleotide adenylyltransferase (Q65ZZ2; by sequence model)
- Borrelia hermsii (strain HS1 / DAH): nadD, Probable nicotinate-nucleotide adenylyltransferase (B2S1C4; by sequence model)
- Borrelia turicatae (strain 91E135): nadD, Probable nicotinate-nucleotide adenylyltransferase (A1R0K5; by sequence model)
- Borreliella afzelii (strain PKo) (Borrelia afzelii): nadD, Probable nicotinate-nucleotide adenylyltransferase (Q0SM71; by sequence model)
- Borreliella burgdorferi (strain ATCC 35210 / DSM 4680 / CIP 102532 / B31) (Borrelia burgdorferi): nadD, Probable nicotinate-nucleotide adenylyltransferase (O51723)
- Borreliella burgdorferi (strain ZS7) (Borrelia burgdorferi): nadD, Probable nicotinate-nucleotide adenylyltransferase (B7J0M8; by sequence model)
- Bos taurus (Bovine): NMNAT2, Nicotinamide/nicotinic acid mononucleotide adenylyltransferase 2 (Q0VC59; physiological direction left-to-right and right-to-left; by similarity); NMNAT1, Nicotinamide/nicotinic acid mononucleotide adenylyltransferase 1 (Q0VD50; physiological direction left-to-right and right-to-left; by similarity)
- Bradyrhizobium diazoefficiens (strain JCM 10833 / BCRC 13528 / IAM 13628 / NBRC 14792 / USDA 110): nadD, Probable nicotinate-nucleotide adenylyltransferase (Q89X84)
- Bradyrhizobium sp. (strain BTAi1 / ATCC BAA-1182): nadD, Probable nicotinate-nucleotide adenylyltransferase (A5E960; by sequence model)
- Bradyrhizobium sp. (strain ORS 278): nadD, Probable nicotinate-nucleotide adenylyltransferase (A4YKF0; by sequence model)
- Brucella abortus (strain 2308): nadD, Probable nicotinate-nucleotide adenylyltransferase (Q2YLI8; by sequence model)
- Brucella abortus biovar 1 (strain 9-941): nadD, Probable nicotinate-nucleotide adenylyltransferase (Q57B48; by sequence model)
- Brucella melitensis biotype 1 (strain ATCC 23456 / CCUG 17765 / NCTC 10094 / 16M): nadD, Probable nicotinate-nucleotide adenylyltransferase (Q8YJ77; by sequence model)
- Brucella suis biovar 1 (strain 1330): nadD, Probable nicotinate-nucleotide adenylyltransferase (Q8CY36; by sequence model)
- Buchnera aphidicola subsp. Acyrthosiphon pisum (strain 5A): nadD, Probable nicotinate-nucleotide adenylyltransferase (B8D9M4; by sequence model)
- Buchnera aphidicola subsp. Acyrthosiphon pisum (strain APS) (Acyrthosiphon pisum symbiotic bacterium): nadD, Probable nicotinate-nucleotide adenylyltransferase (P57521)
- Buchnera aphidicola subsp. Acyrthosiphon pisum (strain Tuc7): nadD, Probable nicotinate-nucleotide adenylyltransferase (B8D7X6; by sequence model)
- Buchnera aphidicola subsp. Schizaphis graminum (strain Sg): nadD, Probable nicotinate-nucleotide adenylyltransferase (Q8K9B7; by sequence model)
- Burkholderia cenocepacia (strain ATCC BAA-245 / DSM 16553 / LMG 16656 / NCTC 13227 / J2315 / CF5610) (Burkholderia cepacia (strain J2315)): nadD, Probable nicotinate-nucleotide adenylyltransferase (B4E5R9; by sequence model)
- Burkholderia lata (strain ATCC 17760 / DSM 23089 / LMG 22485 / NCIMB 9086 / R18194 / 383): nadD, Probable nicotinate-nucleotide adenylyltransferase (Q39E98; by sequence model)
- Caenorhabditis elegans: nmat-2, Nicotinamide/nicotinic acid mononucleotide adenylyltransferase 2 (P91851; by similarity)
- Caldanaerobacter subterraneus subsp. tengcongensis (strain DSM 15242 / JCM 11007 / NBRC 100824 / MB4) (Thermoanaerobacter tengcongensis): nadD, Probable nicotinate-nucleotide adenylyltransferase (Q8RBA4; by sequence model)
- Caldicellulosiruptor bescii (strain ATCC BAA-1888 / DSM 6725 / KCTC 15123 / Z-1320) (Anaerocellum thermophilum): nadD, Probable nicotinate-nucleotide adenylyltransferase (B9MRP6; by sequence model)
- Caldicellulosiruptor saccharolyticus (strain ATCC 43494 / DSM 8903 / Tp8T 6331): nadD, Probable nicotinate-nucleotide adenylyltransferase (A4XKG5; by sequence model)
- Campylobacter fetus subsp. fetus (strain 82-40): nadD, Probable nicotinate-nucleotide adenylyltransferase (A0RQT6; by sequence model)
- Campylobacter jejuni (strain RM1221): nadD, Probable nicotinate-nucleotide adenylyltransferase (Q5HT13; by sequence model)
- Campylobacter jejuni subsp. jejuni serotype O:2 (strain ATCC 700819 / NCTC 11168): nadD, Probable nicotinate-nucleotide adenylyltransferase (Q9PMQ3)
- Campylobacter jejuni subsp. jejuni serotype O:23/36 (strain 81-176): nadD, Probable nicotinate-nucleotide adenylyltransferase (A1W118; by sequence model)
- Campylobacter jejuni subsp. jejuni serotype O:6 (strain 81116 / NCTC 11828): nadD, Probable nicotinate-nucleotide adenylyltransferase (A8FN79; by sequence model)
- Carboxydothermus hydrogenoformans (strain ATCC BAA-161 / DSM 6008 / Z-2901): nadD, Probable nicotinate-nucleotide adenylyltransferase (Q3AF34; by sequence model)
- Caulobacter sp. (strain K31): nadD, Probable nicotinate-nucleotide adenylyltransferase (B0T316; by sequence model)
- Cellvibrio japonicus (strain Ueda107) (Pseudomonas fluorescens subsp. cellulosa): nadD, Probable nicotinate-nucleotide adenylyltransferase (B3PKM9; by sequence model)
- Cereibacter sphaeroides (strain ATCC 17023 / DSM 158 / JCM 6121 / CCUG 31486 / LMG 2827 / NBRC 12203 / NCIMB 8253 / ATH 2.4.1.) (Rhodobacter sphaeroides): nadD, Probable nicotinate-nucleotide adenylyltransferase (Q3J0C4; by sequence model)
- Cereibacter sphaeroides (strain ATCC 17025 / ATH 2.4.3) (Rhodobacter sphaeroides): nadD, Probable nicotinate-nucleotide adenylyltransferase (A4WPT1; by sequence model)
- Cereibacter sphaeroides (strain ATCC 17029 / ATH 2.4.9) (Rhodobacter sphaeroides): nadD, Probable nicotinate-nucleotide adenylyltransferase (A3PLX6; by sequence model)
- Cereibacter sphaeroides (strain KD131 / KCTC 12085) (Rhodobacter sphaeroides): nadD, Probable nicotinate-nucleotide adenylyltransferase (B9KKZ0; by sequence model)
- Chlorobaculum parvum (strain DSM 263 / NCIMB 8327) (Chlorobium vibrioforme subsp. thiosulfatophilum): nadD, Probable nicotinate-nucleotide adenylyltransferase (B3QLU8; by sequence model)
- Chlorobaculum tepidum (strain ATCC 49652 / DSM 12025 / NBRC 103806 / TLS) (Chlorobium tepidum): nadD, Probable nicotinate-nucleotide adenylyltransferase (Q8KGF2; by sequence model)
- Chlorobium chlorochromatii (strain CaD3): nadD, Probable nicotinate-nucleotide adenylyltransferase (Q3ANY3; by sequence model)
- Chlorobium limicola (strain DSM 245 / NBRC 103803 / 6330): nadD, Probable nicotinate-nucleotide adenylyltransferase (B3EIJ2; by sequence model)
- Chlorobium luteolum (strain DSM 273 / BCRC 81028 / 2530) (Pelodictyon luteolum): nadD, Probable nicotinate-nucleotide adenylyltransferase (Q3B146; by sequence model)
- Chlorobium phaeobacteroides (strain BS1): nadD, Probable nicotinate-nucleotide adenylyltransferase (B3EQ84; by sequence model)
- Chlorobium phaeobacteroides (strain DSM 266 / SMG 266 / 2430): nadD, Probable nicotinate-nucleotide adenylyltransferase (A1BJW0; by sequence model)
- Chlorobium phaeovibrioides (strain DSM 265 / 1930) (Prosthecochloris vibrioformis (strain DSM 265)): nadD, Probable nicotinate-nucleotide adenylyltransferase (A4SGY4; by sequence model)
- Chloroherpeton thalassium (strain ATCC 35110 / GB-78): nadD, Probable nicotinate-nucleotide adenylyltransferase (B3QYZ5; by sequence model)
- Christiangramia forsetii (strain DSM 17595 / CGMCC 1.15422 / KT0803) (Gramella forsetii): nadD, Probable nicotinate-nucleotide adenylyltransferase (A0M6X6; by sequence model)
- Chromobacterium violaceum (strain ATCC 12472 / DSM 30191 / JCM 1249 / CCUG 213 / NBRC 12614 / NCIMB 9131 / NCTC 9757 / MK): nadD, Probable nicotinate-nucleotide adenylyltransferase (Q7P0P7; by sequence model)
- Chromohalobacter israelensis (strain ATCC BAA-138 / DSM 3043 / CIP 106854 / NCIMB 13768 / 1H11) (Chromohalobacter salexigens): nadD, Probable nicotinate-nucleotide adenylyltransferase (Q1QXB3; by sequence model)
- Citrifermentans bemidjiense (strain ATCC BAA-1014 / DSM 16622 / JCM 12645 / Bem) (Geobacter bemidjiensis): nadD, Probable nicotinate-nucleotide adenylyltransferase (B5EEI3; by sequence model)
- Citrobacter koseri (strain ATCC BAA-895 / CDC 4225-83 / SGSC4696): nadD, Probable nicotinate-nucleotide adenylyltransferase (A8AJG3; by sequence model)
- Clavibacter michiganensis subsp. michiganensis (strain NCPPB 382): nadD, Probable nicotinate-nucleotide adenylyltransferase (A5CR36; by sequence model)
- Clavibacter sepedonicus (Clavibacter michiganensis subsp. sepedonicus): nadD, Probable nicotinate-nucleotide adenylyltransferase (B0RDF9; by sequence model)
- Clostridium acetobutylicum (strain ATCC 824 / DSM 792 / JCM 1419 / IAM 19013 / LMG 5710 / NBRC 13948 / NRRL B-527 / VKM B-1787 / 2291 / W): nadD, Probable nicotinate-nucleotide adenylyltransferase (Q97JL2; by sequence model)
- Clostridium beijerinckii (strain ATCC 51743 / NCIMB 8052) (Clostridium acetobutylicum): nadD, Probable nicotinate-nucleotide adenylyltransferase (A6LQS1; by sequence model)
- Clostridium botulinum (strain 657 / Type Ba4): nadD, Probable nicotinate-nucleotide adenylyltransferase (C3L3J1; by sequence model)
- Clostridium botulinum (strain ATCC 19397 / Type A): nadD, Probable nicotinate-nucleotide adenylyltransferase (A7FXU4; by sequence model)
- Clostridium botulinum (strain Alaska E43 / Type E3): nadD, Probable nicotinate-nucleotide adenylyltransferase (B2V0B0; by sequence model)
- Clostridium botulinum (strain Eklund 17B / Type B): nadD, Probable nicotinate-nucleotide adenylyltransferase (B2TKI3; by sequence model)
- Clostridium botulinum (strain Hall / ATCC 3502 / NCTC 13319 / Type A): nadD, Probable nicotinate-nucleotide adenylyltransferase (A5I664; by sequence model)
- Clostridium botulinum (strain Kyoto / Type A2): nadD, Probable nicotinate-nucleotide adenylyltransferase (C1FVW3; by sequence model)
- Clostridium botulinum (strain Langeland / NCTC 10281 / Type F): nadD, Probable nicotinate-nucleotide adenylyltransferase (A7GHK0; by sequence model)
- Clostridium botulinum (strain Loch Maree / Type A3): nadD, Probable nicotinate-nucleotide adenylyltransferase (B1KZR1; by sequence model)
- Clostridium botulinum (strain Okra / Type B1): nadD, Probable nicotinate-nucleotide adenylyltransferase (B1ILY3; by sequence model)
- Clostridium kluyveri (strain ATCC 8527 / DSM 555 / NBRC 12016 / NCIMB 10680 / K1): nadD, Probable nicotinate-nucleotide adenylyltransferase (A5N6K3; by sequence model)
- Clostridium kluyveri (strain NBRC 12016): nadD, Probable nicotinate-nucleotide adenylyltransferase (B9E022; by sequence model)
- Clostridium novyi (strain NT): nadD, Probable nicotinate-nucleotide adenylyltransferase (A0Q1T2; by sequence model)
- Clostridium perfringens (strain 13 / Type A): nadD, Probable nicotinate-nucleotide adenylyltransferase (Q8XIJ4; by sequence model)
- Clostridium perfringens (strain ATCC 13124 / DSM 756 / JCM 1290 / NCIMB 6125 / NCTC 8237 / Type A): nadD, Probable nicotinate-nucleotide adenylyltransferase (Q0TNI7; by sequence model)
- Clostridium perfringens (strain SM101 / Type A): nadD, Probable nicotinate-nucleotide adenylyltransferase (Q0SR56; by sequence model)
- Clostridium tetani (strain Massachusetts / E88): nadD, Probable nicotinate-nucleotide adenylyltransferase (Q892N9; by sequence model)
- Coprothermobacter proteolyticus (strain ATCC 35245 / DSM 5265 / OCM 4 / BT): nadD, Probable nicotinate-nucleotide adenylyltransferase (B5Y804; by sequence model)
- Corynebacterium efficiens (strain DSM 44549 / YS-314 / AJ 12310 / JCM 11189 / NBRC 100395): nadD, Probable nicotinate-nucleotide adenylyltransferase (Q8FN90; by sequence model)
- Corynebacterium glutamicum (strain ATCC 13032 / DSM 20300 / JCM 1318 / BCRC 11384 / CCUG 27702 / LMG 3730 / NBRC 12168 / NCIMB 10025 / NRRL B-2784 / 534): nadD, Probable nicotinate-nucleotide adenylyltransferase (Q8NN57; by sequence model)
- Corynebacterium jeikeium (strain K411): nadD, Probable nicotinate-nucleotide adenylyltransferase (Q4JWT1; by sequence model)
- Corynebacterium kroppenstedtii (strain DSM 44385 / JCM 11950 / CIP 105744 / CCUG 35717): nadD, Probable nicotinate-nucleotide adenylyltransferase (C4LJU0; by sequence model)
- Coxiella burnetii (strain Dugway 5J108-111): nadD, Probable nicotinate-nucleotide adenylyltransferase (A9KCQ7; by sequence model)
- Coxiella burnetii (strain RSA 331 / Henzerling II): nadD, Probable nicotinate-nucleotide adenylyltransferase (A9NC46; by sequence model)
- Coxiella burnetii (strain RSA 493 / Nine Mile phase I): nadD, Probable nicotinate-nucleotide adenylyltransferase (Q83DY4; by sequence model)
- Cronobacter sakazakii (strain ATCC BAA-894) (Enterobacter sakazakii): nadD, Probable nicotinate-nucleotide adenylyltransferase (A7MQS3; by sequence model)
- Cytophaga hutchinsonii (strain ATCC 33406 / DSM 1761 / CIP 103989 / NBRC 15051 / NCIMB 9469 / D465): nadD, Probable nicotinate-nucleotide adenylyltransferase (Q11XI1; by sequence model)
- Danio rerio (Zebrafish) (Brachydanio rerio): nmnat2, Nicotinamide/nicotinic acid mononucleotide adenylyltransferase 2 (Q6PC93; physiological direction left-to-right and right-to-left; by similarity)
- Dechloromonas aromatica (strain RCB): nadD, Probable nicotinate-nucleotide adenylyltransferase (Q47JQ3; by sequence model)
- Dehalococcoides mccartyi (strain ATCC BAA-2100 / JCM 16839 / KCTC 5957 / BAV1): nadD, Probable nicotinate-nucleotide adenylyltransferase (A5FP50; by sequence model)
- Dehalococcoides mccartyi (strain ATCC BAA-2266 / KCTC 15142 / 195) (Dehalococcoides ethenogenes (strain 195)): nadD, Probable nicotinate-nucleotide adenylyltransferase (Q3ZAJ1; by sequence model)
- Dehalococcoides mccartyi (strain CBDB1): nadD, Probable nicotinate-nucleotide adenylyltransferase (Q3ZW88; by sequence model)
- Desulfatibacillum aliphaticivorans: nadD, Probable nicotinate-nucleotide adenylyltransferase (B8FMU1; by sequence model)
- Desulfitobacterium hafniense (strain DSM 10664 / DCB-2): nadD, Probable nicotinate-nucleotide adenylyltransferase (B8FUR7; by sequence model)
- Desulfitobacterium hafniense (strain Y51): nadD, Probable nicotinate-nucleotide adenylyltransferase (Q24SP2; by sequence model)
- Desulfotalea psychrophila (strain LSv54 / DSM 12343): nadD, Probable nicotinate-nucleotide adenylyltransferase (Q6AK10; by sequence model)
- Dictyoglomus thermophilum (strain ATCC 35947 / DSM 3960 / H-6-12): nadD, Probable nicotinate-nucleotide adenylyltransferase (B5YEQ0; by sequence model)
- Dictyoglomus turgidum (strain DSM 6724 / Z-1310): nadD, Probable nicotinate-nucleotide adenylyltransferase (B8E0B1; by sequence model)
- Dinoroseobacter shibae (strain DSM 16493 / NCIMB 14021 / DFL 12): nadD, Probable nicotinate-nucleotide adenylyltransferase (A8LR16; by sequence model)
- Drosophila melanogaster (Fruit fly): Nmnat, Nicotinamide-nucleotide adenylyltransferase (Q9VC03; by sequence model)
- Ectopseudomonas mendocina (strain ymp) (Pseudomonas mendocina): nadD, Probable nicotinate-nucleotide adenylyltransferase (A4XYY3; by sequence model)
- Endomicrobium trichonymphae: nadD, Probable nicotinate-nucleotide adenylyltransferase (B1H028; by sequence model)
- Enterococcus faecalis (strain ATCC 700802 / V583): nadD, Probable nicotinate-nucleotide adenylyltransferase (Q830B9; by sequence model)
- Erythrobacter litoralis (strain HTCC2594): nadD, Probable nicotinate-nucleotide adenylyltransferase (Q2N6F4; by sequence model)
- Escherichia coli (strain ATCC 8739 / DSM 1576 / NBRC 3972 / NCIMB 8545 / WDCM 00012 / Crooks): nadD, Probable nicotinate-nucleotide adenylyltransferase (B1IYG9; by sequence model)
- Escherichia coli (strain SE11): nadD, Probable nicotinate-nucleotide adenylyltransferase (B6I150; by sequence model)
- Escherichia coli (strain SMS-3-5 / SECEC): nadD, Probable nicotinate-nucleotide adenylyltransferase (B1LL88; by sequence model)
- Escherichia coli O139:H28 (strain E24377A / ETEC): nadD, Probable nicotinate-nucleotide adenylyltransferase (A7ZJ28; by sequence model)
- Escherichia coli O157:H7: nadD, Nicotinate-nucleotide adenylyltransferase (Q8XBP0)
- Escherichia coli O157:H7 (strain EC4115 / EHEC): nadD, Probable nicotinate-nucleotide adenylyltransferase (B5YQJ1; by sequence model)
- Escherichia coli O17:K52:H18 (strain UMN026 / ExPEC): nadD, Probable nicotinate-nucleotide adenylyltransferase (B7N9P5; by sequence model)
- Escherichia coli O1:K1 / APEC: nadD, Probable nicotinate-nucleotide adenylyltransferase (A1A8R4; by sequence model)
- Escherichia coli O45:K1 (strain S88 / ExPEC): nadD, Probable nicotinate-nucleotide adenylyltransferase (B7MFR2; by sequence model)
- Escherichia coli O6:H1 (strain CFT073 / ATCC 700928 / UPEC): nadD, Nicotinate-nucleotide adenylyltransferase (Q8FJZ1)
- Escherichia coli O6:K15:H31 (strain 536 / UPEC): nadD, Probable nicotinate-nucleotide adenylyltransferase (Q0TK34; by sequence model)
- Escherichia coli O7:K1 (strain IAI39 / ExPEC): nadD, Probable nicotinate-nucleotide adenylyltransferase (B7NLZ8; by sequence model)
- Escherichia coli O8 (strain IAI1): nadD, Probable nicotinate-nucleotide adenylyltransferase (B7M5G6; by sequence model)
- Escherichia coli O9:H4 (strain HS): nadD, Probable nicotinate-nucleotide adenylyltransferase (A7ZXR5; by sequence model)
- Escherichia fergusonii (strain ATCC 35469 / DSM 13698 / CCUG 18766 / IAM 14443 / JCM 21226 / LMG 7866 / NBRC 102419 / NCTC 12128 / CDC 0568-73): nadD, Probable nicotinate-nucleotide adenylyltransferase (B7LLH4; by sequence model)
- Exiguobacterium artemiae (strain DSM 17290 / CCUG 55495 / CIP 109462 / JCM 13490 / 255-15) (Exiguobacterium sibiricum): nadD, Probable nicotinate-nucleotide adenylyltransferase (B1YKR5; by sequence model)
- Fervidobacterium nodosum (strain ATCC 35602 / DSM 5306 / Rt17-B1): nadD, Probable nicotinate-nucleotide adenylyltransferase (A7HJZ9; by sequence model)
- Flavobacterium johnsoniae (strain ATCC 17061 / DSM 2064 / JCM 8514 / BCRC 14874 / CCUG 350202 / NBRC 14942 / NCIMB 11054 / UW101) (Cytophaga johnsonae): nadD, Probable nicotinate-nucleotide adenylyltransferase (A5FLZ0; by sequence model)
- Flavobacterium psychrophilum (strain ATCC 49511 / DSM 21280 / CIP 103535 / JIP02/86): nadD, Probable nicotinate-nucleotide adenylyltransferase (A6GVY8; by sequence model)
- Frankia alni (strain DSM 45986 / CECT 9034 / ACN14a): nadD, Probable nicotinate-nucleotide adenylyltransferase (Q0RPE7; by sequence model)
- Frankia casuarinae (strain DSM 45818 / CECT 9043 / HFP020203 / CcI3): nadD, Probable nicotinate-nucleotide adenylyltransferase (Q2JDN2; by sequence model)
- Fusobacterium nucleatum subsp. nucleatum (strain ATCC 25586 / DSM 15643 / BCRC 10681 / CIP 101130 / JCM 8532 / KCTC 2640 / LMG 13131 / VPI 4355): nadD, Probable nicotinate-nucleotide adenylyltransferase (Q8REH1; by sequence model)
- Gemmatimonas aurantiaca (strain DSM 14586 / JCM 11422 / NBRC 100505 / T-27): nadD, Probable nicotinate-nucleotide adenylyltransferase (C1A4H9; by sequence model)
- Geobacillus kaustophilus (strain HTA426): nadD, Probable nicotinate-nucleotide adenylyltransferase (Q5KWX9; by sequence model)
- Geobacillus sp. (strain WCH70): nadD, Probable nicotinate-nucleotide adenylyltransferase (C5D4W0; by sequence model)
- Geobacillus thermodenitrificans (strain NG80-2): nadD, Probable nicotinate-nucleotide adenylyltransferase (A4IR49; by sequence model)
- Geobacter metallireducens (strain ATCC 53774 / DSM 7210 / GS-15): nadD, Probable nicotinate-nucleotide adenylyltransferase (Q39QR1; by sequence model)
- Geobacter sp. (strain M21): nadD, Probable nicotinate-nucleotide adenylyltransferase (C6E7L8; by sequence model)
- Geobacter sulfurreducens (strain ATCC 51573 / DSM 12127 / PCA): nadD, Probable nicotinate-nucleotide adenylyltransferase (Q747Q5; by sequence model)
- Geotalea daltonii (strain DSM 22248 / JCM 15807 / FRC-32) (Geobacter daltonii): nadD, Probable nicotinate-nucleotide adenylyltransferase (B9M0D7; by sequence model)
- Geotalea uraniireducens (strain Rf4) (Geobacter uraniireducens): nadD, Probable nicotinate-nucleotide adenylyltransferase (A5G905; by sequence model)
- Gloeobacter violaceus (strain ATCC 29082 / PCC 7421): nadD, Probable nicotinate-nucleotide adenylyltransferase (Q7NE64; by sequence model)
- Gluconacetobacter diazotrophicus (strain ATCC 49037 / DSM 5601 / CCUG 37298 / CIP 103539 / LMG 7603 / PAl5): nadD, Probable nicotinate-nucleotide adenylyltransferase (A9HC14; by sequence model)
- Gluconobacter oxydans (strain 621H) (Gluconobacter suboxydans): nadD, Probable nicotinate-nucleotide adenylyltransferase (Q5FRT1; by sequence model)
- Hahella chejuensis (strain KCTC 2396): nadD, Probable nicotinate-nucleotide adenylyltransferase (Q2SA28; by sequence model)
- Halalkalibacterium halodurans (strain ATCC BAA-125 / DSM 18197 / FERM 7344 / JCM 9153 / C-125) (Bacillus halodurans): nadD, Probable nicotinate-nucleotide adenylyltransferase (Q9KD91)
- Halorhodospira halophila (strain DSM 244 / SL1) (Ectothiorhodospira halophila (strain DSM 244 / SL1)): nadD, Probable nicotinate-nucleotide adenylyltransferase (A1WYZ3; by sequence model)
- Helicobacter hepaticus (strain ATCC 51449 / 3B1): nadD, Probable nicotinate-nucleotide adenylyltransferase (Q7VJ92; by sequence model)
- Helicobacter pylori (strain ATCC 700392 / 26695) (Campylobacter pylori): nadD, Probable nicotinate-nucleotide adenylyltransferase (O25895)
- Helicobacter pylori (strain HPAG1): nadD, Probable nicotinate-nucleotide adenylyltransferase (Q1CRS1; by sequence model)
- Helicobacter pylori (strain J99 / ATCC 700824) (Campylobacter pylori J99): nadD, Probable nicotinate-nucleotide adenylyltransferase (Q9ZJP8)
- Helicobacter pylori (strain P12): nadD, Probable nicotinate-nucleotide adenylyltransferase (B6JNH4; by sequence model)
- Herminiimonas arsenicoxydans: nadD, Probable nicotinate-nucleotide adenylyltransferase (A4G2M4; by sequence model)
- Herpetosiphon aurantiacus (strain ATCC 23779 / DSM 785 / 114-95): nadD, Probable nicotinate-nucleotide adenylyltransferase (A9AXY4; by sequence model)
- Hydrogenobaculum sp. (strain Y04AAS1): nadD, Probable nicotinate-nucleotide adenylyltransferase (B4U7J9; by sequence model)
- Hydrogenovibrio crunogenus (strain DSM 25203 / XCL-2) (Thiomicrospira crunogena): nadD, Probable nicotinate-nucleotide adenylyltransferase (Q31IE3; by sequence model)
- Idiomarina loihiensis (strain ATCC BAA-735 / DSM 15497 / L2-TR): nadD, Probable nicotinate-nucleotide adenylyltransferase (Q5QYC8; by sequence model)
- Kineococcus radiotolerans (strain ATCC BAA-149 / DSM 14245 / SRS30216): nadD, Probable nicotinate-nucleotide adenylyltransferase (A6WDM4; by sequence model)
- Klebsiella pneumoniae subsp. pneumoniae (strain ATCC 700721 / MGH 78578): nadD, Probable nicotinate-nucleotide adenylyltransferase (A6T6A0; by sequence model)
- Klebsiella variicola (strain 342) (Klebsiella pneumoniae): nadD, Probable nicotinate-nucleotide adenylyltransferase (B5XZR5; by sequence model)
- Lachnoclostridium phytofermentans (strain ATCC 700394 / DSM 18823 / ISDg) (Clostridium phytofermentans): nadD, Probable nicotinate-nucleotide adenylyltransferase (A9KMF3; by sequence model)
- Lactiplantibacillus plantarum (strain ATCC BAA-793 / NCIMB 8826 / WCFS1) (Lactobacillus plantarum): nadD, Probable nicotinate-nucleotide adenylyltransferase (Q88WT5; by sequence model)
- Lactococcus lactis subsp. lactis (strain IL1403) (Streptococcus lactis): nadD, Probable nicotinate-nucleotide adenylyltransferase (Q9CGJ7)
